PPIA (Homo sapiens): relations recorded in Comparative Toxicogenomics Database
Pathway Commons computed the links between genes from records about chemicals. Many just mean that two genes share a chemical or a treatment in the cited papers.

PPIA controls consumption of alprazolam [PMID 15806426].
PPIA controls expression of MMP9 [PMID 21956400].
PPIA has its expression controlled by INS [PMID 28628672]; NAT10 [PMID 35877022].
PPIA has its state changed by AQP7 [PMID 11972053, 32406909]; AQP9 [PMID 11972053, 19341753, 32406909]; AS3MT [PMID 28537708, 32406909]; ATOX1 [PMID 15359738, 32278528]; ATP7A [PMID 11350187, 14985339, 15359738, 15467011, 15923132, 21336677 and 5 more]; ATP7B [PMID 15359738, 16549536, 24368744, 24522273, 32278528]; CLDN3 [PMID 15359738, 23053666]; CLDN4 [PMID 15359738, 23053666]; CTSL [PMID 23968587, 32406909]; FLOT1 [PMID 22669515, 25895662]; FLOT2 [PMID 22669515, 25895662]; GSTO1 [PMID 16930657, 32406909]; MTHFR [PMID 15359738, 24583748]; OGA; PNP [PMID 12928150, 19248796, 32406909]; SCO1 [PMID 15359738, 21563821]; SCO2 [PMID 15359738, 21563821, 23345593]; SELENBP1 [PMID 15359738, 23720494]; SLC31A1 [PMID 15359738, 25594011, 32278528]; SLC31A2 [PMID 15359738, 24522273]; SLCO1B1 [PMID 16479312, 32406909]; SMIM1 [PMID 15359738, 23720494].
PPIA is affected by (+)-catechin [PMID 24763279]; 17beta-estradiol [PMID 20823114]; 3-isobutyl-1-methyl-7H-xanthine [PMID 28628672]; 5-aza-2'-deoxycytidine [PMID 19294695]; Arsenic Trioxide [PMID 20458559, 22521957]; Bandrowski's base [PMID 18202158]; Bisphenol B [PMID 34186270]; Copper [PMID 20971185, 24690739]; Mercury [PMID 16823088]; N-benzyloxycarbonyl-L-leucyl-L-leucyl-L-leucinal [PMID 15857753]; N-methyl-4-phenylpyridinium [PMID 24675778]; Zinc deficiency [PMID 18356318, 22171008]; all-trans-retinoic acid [PMID 17098229]; arsenite(3-) [PMID 32406909]; artenimol; benzo[a]pyrene [PMID 17292933]; benzo[a]pyrene diol epoxide I [PMID 19150397]; bisphenol A [PMID 21786754, 28628672, 30903817, 31601247, 33670352]; bisphenol F [PMID 28628672]; bucladesine [PMID 20823114]; cadmium atom [PMID 16440303]; cadmium dichloride [PMID 16440303]; carbamazepine [PMID 25979313]; cisplatin [PMID 21924258, 27392435]; cobalt dichloride [PMID 17553155].
PPIA is affected by copper(II) sulfate [PMID 19020976, 19549813]; crocidolite asbestos [PMID 29553831]; cyclosporin A [PMID 20106945, 25562108, 27989131]; desferrioxamine B [PMID 19515424]; dexamethasone [PMID 28628672]; disulfiram [PMID 24690739]; diuron [PMID 35967413]; doxorubicin [PMID 29803840]; enzyme inhibitor [PMID 23301498]; ferric ammonium citrate [PMID 19515424]; hydrogen peroxide [PMID 34581912]; ibuprofen [PMID 18351690]; indometacin [PMID 28628672]; ivermectin [PMID 32959892]; medroxyprogesterone acetate [PMID 20823114]; megestrol acetate [PMID 16939895]; methotrexate [PMID 24449571]; methyl methanesulfonate [PMID 23649840]; nickel sulfate [PMID 18202158]; okadaic acid [PMID 19397276, 28939011]; picoxystrobin [PMID 33512557]; quercetin [PMID 17292933, 21632981]; retinoid [PMID 28886987]; ribonucleotide; rotenone [PMID 33512557].
PPIA is affected by silicon dioxide [PMID 25895662]; sodium arsenite [PMID 28595984, 34032870]; tamoxifen [PMID 17098229]; temozolomide [PMID 31758290]; thimerosal [PMID 27188386]; torcetrapib [PMID 19164467, 23228038]; trichostatin A [PMID 19294695]; uranium atom [PMID 15672453]; valproic acid [PMID 25979313, 29154799]; vorinostat [PMID 20543569].
PPIA is in a complex with BSG; G3BP1.